Automatic matches of the figure's words to Homo sapiens gene names (unchecked): TNF, IL1B, LTB, RELB

Caption: Two different NF-κB signaling pathways. The classical (canonical) pathway (left) is activated by a large number of agonists, such as TNF-α, IL-1, lipopolysaccharide, and T cell receptors. The activation of this pathway depends on the IκB kinase (IKK) complex (IKKEMO), which phosphorylates IκBα (Ser32, 36) to induce rapid degradation. This pathway is essential for immune responses, inflammation, tumorigenesis, and cell survival. The alternative (noncanonical) pathway (right) is activated by a limited number of agonists, which are involved in secondary lymphoid organogenesis, mature B cell function, and adaptive immunity. This pathway requires NIK and IKKα, which induce the slow processing of p100 to generate p52, resulting in the dimerization and activation of the p52/RelB heterodimer. Receptor activator of NF-κB ligand (RANKL) activates both classical and alternative pathways.
Paper: The Role of NF-κB in Physiological Bone Development and Inflammatory Bone Diseases: Is NF-κB Inhibition “Killing Two Birds with One Stone”?. Eijiro Jimi, et al. Cells. 2019 Dec;8(12):1636. PMC6952937, Figure 1
Pathway figure: Two different NFKB signaling pathways
